# BPSL1304 regulon

Organism: Burkholderia phymatum STM815
Source: RegPrecise 3
Regulator type: Transcription factor
Regulation mode: repressor
Size: 6 genes in 1 operons
Method: comparative genomics reconstruction; positions are relative to the first gene's start codon

Regulated operons:
Operon BPSL1304-RSc1791-RSc1792-RSc1793-RSc1794-RSc1795
  Site: CTGCGAAAACGTTTACAACA at -68 (score 5.4)
  BPSL1304 (Bphy_1500): Predicted sugar utilization transcriptional regulator, LacI family
  RSc1791 (Bphy_1501): Predicted sugar ABC transporter, substrate-binding protein
  RSc1792 (Bphy_1502): Predicted sugar ABC transporter, permease protein 1
  RSc1793 (Bphy_1503): Predicted sugar ABC transporter, permease protein 2
  RSc1794 (Bphy_1504): Predicted sugar ABC transporter, ATP-binding protein
  RSc1795 (Bphy_1505): 3',5'-cyclic-nucleotide phosphodiesterase (EC 3.1.4.17)

Biological process: Sugar utilization
Regulator family: LacI
Regulator locus tag: Bphy_1500
Regulog: BPSL1304 - Burkholderia
